Agmatine biosynthesis in Geotalea daltonii (strain DSM 22248 / JCM 15807 / FRC-32) (Geobacter daltonii)

Class: Amine and polyamine biosynthesis

Sub-pathway: agmatine from L-arginine
Step 1 of 1: Biosynthetic arginine decarboxylase, gene speA (Geob_1678), UniProt B9M6H6, EC 4.1.1.19
  L-arginine + H(+) = agmatine + CO2 [RHEA:17641]
  Cofactors: Mg(2+), pyridoxal 5'-phosphate
  Function: Catalyzes the biosynthesis of agmatine from arginine.
  Evidence for the pathway: by sequence model
